Candidate Drosophila melanogaster genes, from OCR of the figure and alias matching: imd, Dif, Sumo, krz, Ulp1

Caption: Toll and IMD signaling in Drosophila immune activation. The Drosophila immune response begins with detection of microbial molecules, proceeds through NF-κB signaling via two pathways, Toll and IMD, and results in defensive responses including plasmatocyte activation, antimicrobial peptide production, and melanization. This schematic highlights the players relevant to but omits several intermediate steps and protein names for simplicity. Dorsal (Dl), Dif, and Relish are three fly homologs of NF-κB. Dl and Dif are activated by the Toll pathway, while Relish is activated by the IMD pathway. Each NF-κB is normally kept inactive by the IκB Cactus protein in the cytosol. Upon detection of microbial molecules, the Toll ligand is cleaved from its pro-form and binds to the Toll receptor. Toll receptor activation leads to degradation of Cactus and allows Dl/Dif to move into the nucleus to act as a transcription factor for the Drosomycin antimicrobial peptide. Alternatively, the receptor for the IMD pathway can detect microbial molecules and initiate signaling through the IMD adaptor protein. IMD signaling also results in Cactus degradation and permits Relish-mediated Diptericin antimicrobial peptide production. Dl activation can be modified by SUMOylation. The Ubc9 conjugation enzyme attaches SUMO to Dl, while show that SUMO is removed from Dl by the cooperation of the Ulp1 SUMO protease and the β-arrestin Krz. The mechanism through which the Dl SUMOylation cycle affects immune response is currently under investigation.
Paper: A Roadmap to Understanding Toll Pathway Changes: An Educational Primer for Use with “Regulation of Toll Signaling and Inflammation by β-Arrestin and the SUMO Protease Ulp1”. Rebecca L. Schmidt. Genetics. 2014 Apr;196(4):923-929. PMC3982678, F1
Pathway figure: Toll and IMD signaling in Drosophila immune activation
